Organism: Nostoc sp. PCC 7120
Source: RegPrecise 3
Regulator type: RNA regulatory element
Size: 2 genes in 1 operons
Method: comparative genomics reconstruction; positions are relative to the first gene's start codon

Regulated operons:
Operon rplJ-rplL
  Element: AAACTAAATATGCAA... at -225 (score 73.4)
  rplJ (alr5302): 50S ribosomal protein L10
  rplL (alr5303): ribosomal protein L7/L12

Regulon: L10_leader regulon
Biological process: Ribosome biogenesis
Regulator family: RF00557
Regulog: L10_leader - Cyanobacteria
